MNXR180280: trimethylamine:electron-transferring flavoprotein

Reaction: trimethylamine (MNXM1094294) + Oxidized-Flavoproteins (MNXM729102) + H2O (WATER) = formaldehyde (MNXM1364673) + Reduced electron-transferring flavoprotein (MNXM162270) + dimethylamine (MNXM796)
Not balanced or not checked.
Compounds:
- trimethylamine (MNXM1094294; chebi:58389), C3H10N, charge 1, SMILES C[NH+](C)C
- Oxidized-Flavoproteins (MNXM729102; seedM:cpd27744), C12H9N4O2*, charge 0, SMILES [*]N1C2=CC(C)=C(C)C=C2N=C2C(=O)NC(=O)N=C21
- H2O (WATER; mnx:WATER), H2O, charge 0, SMILES [H]O[H]
- formaldehyde (MNXM1364673; chebi:16842), CH2O, charge 0, SMILES [H]C([H])=O
- Reduced electron-transferring flavoprotein (MNXM162270; keggC:C04570)
- dimethylamine (MNXM796; chebi:58040), C2H8N, charge 1, SMILES C[NH2+]C
EC numbers: 1.5.8.2 (trimethylamine dehydrogenase)

The same reaction in each source database:
- ModelSEED rxn33163 (trimethylamine:electron-transferring flavoprotein; rxn718_c): H2O + (CH3)3N + Oxidized-Flavoproteins = Formaldehyde + 2 H+ + (CH3)2NH + Reduced electron-transferring flavoprotein
- ModelSEED rxn33168 (trimethylamine:electron-transferring flavoprotein; rxn718_x): H2O + (CH3)3N + Oxidized-Flavoproteins = Formaldehyde + 2 H+ + (CH3)2NH + Reduced electron-transferring flavoprotein
- ModelSEED rxn33169 (trimethylamine:electron-transferring flavoprotein; rxn718_p): H2O + (CH3)3N + Oxidized-Flavoproteins = Formaldehyde + 2 H+ + (CH3)2NH + Reduced electron-transferring flavoprotein
